1,2-Diethylhydrazine
KEGG compound C19227

Properties:
* Formula: C4H12N2
* Exact mass: 88.1
* Mol weight: 88.1515

Cross-references:
* CAS: 1615-80-1
* PubChem: 124489899
* ChEBI: 82317
